MNXR157756: N-acetyl-alpha-D-glucosaminyl L-malate synthase

Reaction: N-acetylglucosaminylmalate + UDP = UDP-N-acetyl-alpha-D-glucosamine + (S)-malate
Not balanced or not checked.
Compounds:
- N-acetylglucosaminylmalate (MNXM1092510; biggM:acgamm)
- UDP (MNXM1102128; chebi:58223), C9H11N2O12P2, charge -3, SMILES O=C1C=CN([C@@H]2O[C@H](COP(=O)([O-])OP(=O)([O-])[O-])[C@@H](O)[C@H]2O)C(=O)N1
- UDP-N-acetyl-alpha-D-glucosamine (MNXM1104529; chebi:57705), C17H25N3O17P2, charge -2, SMILES CC(=O)N[C@H]1[C@@H](OP(=O)([O-])OP(=O)([O-])OC[C@H]2O[C@@H](N3C=CC(=O)NC3=O)[C@H](O)[C@@H]2O)O[C@H](CO)[C@@H](O)[C@@H]1O
- (S)-malate (MNXM1107192; chebi:15589), C4H4O5, charge -2, SMILES O=C([O-])C[C@H](O)C(=O)[O-]

The same reaction in each source database:
- BiGG GLCNACAMS (N-acetyl-alpha-D-glucosaminyl L-malate synthase): H+ + UDP C9H11N2O12P2 + N-acetylglucosaminylmalate = L-Malate + UDP-N-acetyl-D-glucosamine
